Succinate biosynthesis pathway of C
Metabolic engineering of Corynebacterium glutamicum for efficient production of succinate from lignocellulosic hydrolysate. Yufeng Mao, et al. Biotechnol Biofuels. 2018;11:95. PMC5883316, F1

Succinate biosynthesis pathway of C. glutamicum. The bold black arrows indicate metabolic fluxes increased by overexpression or introduction of the corresponding genes. The gray arrows indicate the reactions leading to a byproduct or presumably irrelevant reactions. Deleted genes are indicated with crosses. Metabolites: G6P glucose-6-phosphate, 6PGL 6-phosphoglucono-1,5-lactone, 6PG 6-phosphogluconate, Ru5P ribulose-5-phosphate, Xu5P xylulose-5-phosphate, R5P ribose-5-phosphate, G3P glyceraldehyde-3-phosphate, S7P sedoheptulose-7-phosphate, F6P fructose-6-phosphate, FBP fructose-1,6-bisphosphate, E4P erythrose-4-phosphate, DHAP dihydroxyacetone, DPG glycerate-1,3-diphosphate, 3PG glycerate-3-phosphate, 2PG glycerate-2-phosphate, PEP phosphoenolpyruvate, PYR pyruvate, AcP acetyl phosphate, AcCoA acetyl-CoA. Genes and their encoded enzymes: iolT encoding myo-inositol permease, glk encoding glucokinase, ptsG encoding glucose-EII of phosphoenolpyruvate phosphotransferase system (PTS), pgi encoding glucose-6-phosphate isomerase, araE encoding a H+ symporter protein, xylA encoding xylose isomerase, xylB encoding xylulokinase, zwf and opcA encoding glucose-6-phosphate dehydrogenase, devB encoding 6-phosphogluconolactonase, gnd encoding 6-phosphogluconate dehydrogenase, tkt encoding transketolase, tal encoding transaldolase, pqo encoding pyruvate: quinone oxidoreductase, pta encoding phosphotransacetylase, ackA encoding acetate kinase, cat encoding acetyl-CoA:CoA transferase, aceE encoding pyruvate complex dehydrogenase E1 component, ppc encoding phosphoenolpyruvate carboxylase, pyc encoding pyruvate carboxylase, mdh encoding malate dehydrogenase, gltA encoding citrate synthase, sucE encoding succinate exporter

Candidate Homo sapiens genes, from OCR of the figure and alias matching: PGLS, TKT, MAP4K3, PTCRA, FBP1, NDUFAB1, PAEP, CAT
